tetrabromobisphenol-S-bis(2,3-dibromopropyl ether)
Danio rerio, Comparative Toxicogenomics Database, MeSH C555802

Tetrabromobisphenol-S-bis(2,3-dibromopropyl ether) results in increased expression of mRNA:
- thrb (PMID 29763311)

Interactions in context:
- [2,2',3,4,4',5',6-heptabromodiphenyl ether co-treated with hexabromocyclododecane co-treated with tetrabromobisphenol A co-treated with tetrabromobisphenol-S-bis(2,3-dibromopropyl ether) co-treated with hexabromobenzene] results in decreased expression of ACO1 protein (PMID 18258299)
- [2,2',3,4,4',5',6-heptabromodiphenyl ether co-treated with hexabromocyclododecane co-treated with tetrabromobisphenol A co-treated with tetrabromobisphenol-S-bis(2,3-dibromopropyl ether) co-treated with hexabromobenzene] results in decreased expression of ALDH6A1 protein (PMID 18258299)
- [2,2',3,4,4',5',6-heptabromodiphenyl ether co-treated with hexabromocyclododecane co-treated with tetrabromobisphenol A co-treated with tetrabromobisphenol-S-bis(2,3-dibromopropyl ether) co-treated with hexabromobenzene] results in increased expression of ALDH6A1 protein (PMID 18258299)
- [2,2',3,4,4',5',6-heptabromodiphenyl ether co-treated with hexabromocyclododecane co-treated with tetrabromobisphenol A co-treated with tetrabromobisphenol-S-bis(2,3-dibromopropyl ether) co-treated with hexabromobenzene] results in decreased expression of ALDH8A1 protein (PMID 18258299)
- [2,2',3,4,4',5',6-heptabromodiphenyl ether co-treated with hexabromocyclododecane co-treated with tetrabromobisphenol A co-treated with tetrabromobisphenol-S-bis(2,3-dibromopropyl ether) co-treated with hexabromobenzene] results in increased expression of BHMT protein (PMID 18258299)
- [2,2',3,4,4',5',6-heptabromodiphenyl ether co-treated with hexabromocyclododecane co-treated with tetrabromobisphenol A co-treated with tetrabromobisphenol-S-bis(2,3-dibromopropyl ether) co-treated with hexabromobenzene] results in decreased expression of ENO3 protein (PMID 18258299)
- [2,2',3,4,4',5',6-heptabromodiphenyl ether co-treated with hexabromocyclododecane co-treated with tetrabromobisphenol A co-treated with tetrabromobisphenol-S-bis(2,3-dibromopropyl ether) co-treated with hexabromobenzene] results in increased expression of ENO3 protein (PMID 18258299)
- [2,2',3,4,4',5',6-heptabromodiphenyl ether co-treated with hexabromocyclododecane co-treated with tetrabromobisphenol A co-treated with tetrabromobisphenol-S-bis(2,3-dibromopropyl ether) co-treated with hexabromobenzene] results in increased expression of FTCD protein (PMID 18258299)
- [2,2',3,4,4',5',6-heptabromodiphenyl ether co-treated with hexabromocyclododecane co-treated with tetrabromobisphenol A co-treated with tetrabromobisphenol-S-bis(2,3-dibromopropyl ether) co-treated with hexabromobenzene] results in decreased expression of HPDA protein (PMID 18258299)
- [2,2',3,4,4',5',6-heptabromodiphenyl ether co-treated with hexabromocyclododecane co-treated with tetrabromobisphenol A co-treated with tetrabromobisphenol-S-bis(2,3-dibromopropyl ether) co-treated with hexabromobenzene] results in decreased expression of NQO1 protein (PMID 18258299)
- [2,2',3,4,4',5',6-heptabromodiphenyl ether co-treated with hexabromocyclododecane co-treated with tetrabromobisphenol A co-treated with tetrabromobisphenol-S-bis(2,3-dibromopropyl ether) co-treated with hexabromobenzene] results in increased expression of PRDX2 protein (PMID 18258299)
- [2,2',3,4,4',5',6-heptabromodiphenyl ether co-treated with hexabromocyclododecane co-treated with tetrabromobisphenol A co-treated with tetrabromobisphenol-S-bis(2,3-dibromopropyl ether) co-treated with hexabromobenzene] results in increased expression of PRDX6 protein (PMID 18258299)
- [2,2',3,4,4',5',6-heptabromodiphenyl ether co-treated with hexabromocyclododecane co-treated with tetrabromobisphenol A co-treated with tetrabromobisphenol-S-bis(2,3-dibromopropyl ether) co-treated with hexabromobenzene] results in decreased expression of TFA protein (PMID 18258299)
- [2,2',3,4,4',5',6-heptabromodiphenyl ether co-treated with hexabromocyclododecane co-treated with tetrabromobisphenol A co-treated with tetrabromobisphenol-S-bis(2,3-dibromopropyl ether) co-treated with hexabromobenzene] results in increased expression of TKT protein (PMID 18258299)
